MNXR145572: Melibiitol galactohydrolase

Reaction: D-Galactose + D-sorbitol = Melibiitol + H2O
Not balanced or not checked.
Compounds:
- D-Galactose (MNXM1364488; biggM:gal), C6H12O6, charge 0, SMILES OC[C@H]1O[C@H](O)[C@H](O)[C@@H](O)[C@H]1O
- D-sorbitol (MNXM736685; chebi:17924), C6H14O6, charge 0, SMILES OC[C@@H](O)[C@@H](O)[C@H](O)[C@@H](O)CO
- Melibiitol (MNXM738848; biggM:melt)
- H2O (WATER; mnx:WATER), H2O, charge 0, SMILES [H]O[H]
EC numbers: 3.2.1.22 (alpha-galactosidase)

The same reaction in each source database:
- BiGG MELTGH (Melibiitol galactohydrolase): D-Galactose + D-Sorbitol = H2O H2O + Melibiitol C12H24O11
- BiGG MLGH (Melibiitol galactohydrolase): D-Galactose + D-Sorbitol = H2O H2O + Melibiitol C12H24O11
